Transport in Staphylococcus aureus subsp. aureus USA300_TCH1516 (part 2 of 2)
Subsystem of iYS854, a genome-scale metabolic model of Staphylococcus aureus subsp. aureus USA300_TCH1516. It holds 195 reactions and 204 genes.

102. Dipeptide transport via ABC system  gly glu (DIPEPabc10)
   ATP [cytosol] + Gly glu L [extracellular space] + H2O [cytosol] → ADP [cytosol] + Gly glu L [cytosol] + H+ [cytosol] + Phosphate [cytosol]
   Genes: USA300HOU_RS03930

103. L leucine reversible transport via proton symport (LEUt2r)
   H+ [extracellular space] + L-Leucine [extracellular space] ⇌ H+ [cytosol] + L-Leucine [cytosol]
   Genes: USA300HOU_RS00980 or USA300HOU_RS14110

104. Tripeptide transport (GLYGLYGLNtr)
   ATP [cytosol] + Glycine-glycine-glutamine tripeptide [extracellular space] + H2O [cytosol] → ADP [cytosol] + Glycine-glycine-glutamine tripeptide [cytosol] + H+ [cytosol] + Phosphate [cytosol]
   Genes: USA300HOU_RS03930

105. Lipoate transport via proton symport (LIPOPBt)
   H+ [extracellular space] + Lipoate [extracellular space] → H+ [cytosol] + Lipoate [cytosol]
   Genes: USA300HOU_RS05100 or USA300HOU_RS01740

106. Gly-Leu ABC transporters (GLYLEUtr)
   ATP [cytosol] + Gly-Leu [extracellular space] + H2O [cytosol] → ADP [cytosol] + Gly-Leu [cytosol] + Phosphate [cytosol]
   Genes: USA300HOU_RS03930

107. Dipeptide transport via ABC system gly-met (GLYMETtr)
   ATP [cytosol] + Gly-Met [extracellular space] + H2O [cytosol] → ADP [cytosol] + Gly-Met [cytosol] + H+ [cytosol] + Phosphate [cytosol]
   Genes: USA300HOU_RS03930

108. Tripeptide transport (LYSGLUGLYtr)
   ATP [cytosol] + H2O [cytosol] + Lysine-glutamine-glycine tripeptide [extracellular space] → ADP [cytosol] + H+ [cytosol] + Lysine-glutamine-glycine tripeptide [cytosol] + Phosphate [cytosol]
   Genes: USA300HOU_RS03930

109. LYStiDF (LYSt5r)
   L-Lysine [extracellular space] ⇌ L-Lysine [cytosol]
   Genes: USA300HOU_RS08910 or USA300HOU_RS06780

110. Gly-Phe ABC transporters (GLYPHEtr)
   ATP [cytosol] + Gly-Phe [extracellular space] + H2O [cytosol] → ADP [cytosol] + Gly-Phe [cytosol] + Phosphate [cytosol]
   Genes: USA300HOU_RS03930

111. Dipeptide transport via ABC system  gly pro L (DIPEPabc14)
   ATP [cytosol] + Gly pro L C7H12N2O3 [extracellular space] + H2O [cytosol] → ADP [cytosol] + Gly pro L C7H12N2O3 [cytosol] + H+ [cytosol] + Phosphate [cytosol]
   Genes: USA300HOU_RS03930

112. Manganese transport via ABC system (MNabc), EC 3.6.3.35
   ATP [cytosol] + H2O [cytosol] + Manganese [extracellular space] → ADP [cytosol] + H+ [cytosol] + Manganese [cytosol] + Phosphate [cytosol]
   Genes: USA300HOU_RS03420 and USA300HOU_RS03425 and USA300HOU_RS03430

113. Manganese transport in via proton symport (MNt2)
   H+ [extracellular space] + Manganese [extracellular space] → H+ [cytosol] + Manganese [cytosol]
   Genes: USA300HOU_RS05515

114. Molybdate transport via ABC system (MOBDabc), EC 3.6.3.29
   ATP [cytosol] + H2O [cytosol] + Molybdate [extracellular space] → ADP [cytosol] + H+ [cytosol] + Molybdate [cytosol] + Phosphate [cytosol]
   Genes: USA300HOU_RS12335 and USA300HOU_RS12340 and USA300HOU_RS12330

115. Maltohexaose transport via ABC system (MALTHXabc)
   ATP [cytosol] + H2O [cytosol] + Maltohexaose [extracellular space] → ADP [cytosol] + H+ [cytosol] + Maltohexaose [cytosol] + Phosphate [cytosol]
   Genes: USA300HOU_RS01095 and USA300HOU_RS01090 and USA300HOU_RS01105 and USA300HOU_RS01100

116. Maltotriose transport via ABC system (MALTTRabc), EC 3.6.3
   ATP [cytosol] + H2O [cytosol] + Maltotriose [extracellular space] → ADP [cytosol] + H+ [cytosol] + Maltotriose [cytosol] + Phosphate [cytosol]
   Genes: USA300HOU_RS01095 and USA300HOU_RS01090 and USA300HOU_RS01105 and USA300HOU_RS01100

117. Maltose transport via ABC system (MALTabc), EC 3.6.3.19
   ATP [cytosol] + H2O [cytosol] + Maltose [extracellular space] → ADP [cytosol] + H+ [cytosol] + Maltose [cytosol] + Phosphate [cytosol]
   Genes: (USA300HOU_RS01095 and USA300HOU_RS01105 and USA300HOU_RS01100) or USA300HOU_RS01090

118. L malate reversible transport via proton symport (MALt2r)
   H+ [extracellular space] + L-Malate [extracellular space] → H+ [cytosol] + L-Malate [cytosol]
   Genes: USA300HOU_RS14620

119. Namalate symporter (MALt4)
   L-Malate [extracellular space] + Sodium [extracellular space] → L-Malate [cytosol] + Sodium [cytosol]
   Genes: USA300HOU_RS10410 or USA300HOU_RS14620

120. Mannose-6-phosphate transport via phosphate antiport (MAN6Pt6_2)
   D-Mannose 6-phosphate [extracellular space] + 2 Phosphate [cytosol] → D-Mannose 6-phosphate [cytosol] + 2 Phosphate [extracellular space]

121. Nicotinic acid transport (NACt)
   Nicotinate [extracellular space] → Nicotinate [cytosol]

122. Gly-Try ABC transporters (GLYTYRabc)
   ATP [cytosol] + Gly-Tyr [extracellular space] + H2O [cytosol] → ADP [cytosol] + Gly-Tyr [cytosol] + Phosphate [cytosol]
   Genes: USA300HOU_RS03930

123. Dipeptide transport via ABC system  met ala (DIPEPabc12)
   ATP [cytosol] + H2O [cytosol] + Met L ala L C8H16N2O3S [extracellular space] → ADP [cytosol] + H+ [cytosol] + Met L ala L C8H16N2O3S [cytosol] + Phosphate [cytosol]
   Genes: USA300HOU_RS03930

124. D-methionine transport via ABC system (METDabc)
   ATP [cytosol] + H2O [cytosol] + D-Methionine [extracellular space] → ADP [cytosol] + H+ [cytosol] + D-Methionine [cytosol] + Phosphate [cytosol]
   Genes: (USA300HOU_RS04405 and USA300HOU_RS04415 and USA300HOU_RS04410) or (USA300HOU_RS02325 and USA300HOU_RS02330 and USA300HOU_RS02335)

125. L-Methionine S-oxide transport via ABC system (METSOX1abc)
   ATP [cytosol] + H2O [cytosol] + L-Methionine Sulfoxide [extracellular space] → ADP [cytosol] + H+ [cytosol] + L-Methionine Sulfoxide [cytosol] + Phosphate [cytosol]
   Genes: (USA300HOU_RS04415 or USA300HOU_RS02335) and USA300HOU_RS04410

126. Sodium proton antiporter  HNA is 11 (NAt3_1)
   H+ [extracellular space] + Sodium [cytosol] ⇌ H+ [cytosol] + Sodium [extracellular space]
   Genes: USA300HOU_RS02280 and USA300HOU_RS02285 and USA300HOU_RS02275

127. L-Methionine R-oxide transport via ABC system (METSOX2abc)
   ATP [cytosol] + H2O [cytosol] + L-methionine-R-sulfoxide [extracellular space] → ADP [cytosol] + H+ [cytosol] + L-methionine-R-sulfoxide [cytosol] + Phosphate [cytosol]
   Genes: (USA300HOU_RS04415 or USA300HOU_RS02335) and USA300HOU_RS04410

128. Sodium proton antiporter (H:NA is 2) (NAt3_2)
   2 H+ [extracellular space] + Sodium [cytosol] → 2 H+ [cytosol] + Sodium [extracellular space]
   Genes: (USA300HOU_RS04700 and USA300HOU_RS04705 and USA300HOU_RS04690 and USA300HOU_RS04695 and USA300HOU_RS04720 and USA300HOU_RS04710 and USA300HOU_RS04715) or (USA300HOU_RS03380 and USA300HOU_RS03390 and USA300HOU_RS03385 and USA300HOU_RS03400 and USA300HOU_RS03395 and USA300HOU_RS03410 and USA300HOU_RS03405)

129. Nicotinamide acid uptake (NCAMUP)
   Nicotinamide [extracellular space] → Nicotinamide [cytosol]

130. Glycine reversible transport via proton symport (GLYt2r)
   Glycine [extracellular space] + H+ [extracellular space] → Glycine [cytosol] + H+ [cytosol]
   Genes: USA300HOU_RS08990 or USA300HOU_RS05020

131. Methionine antiporter (METte)
   H+ [cytosol] + D-Methionine [extracellular space] → H+ [extracellular space] + D-Methionine [cytosol]
   Genes: USA300HOU_RS12590

132. Na+/fumarate symporter (MFUMt8)
   Fumarate [extracellular space] + Sodium [extracellular space] → Fumarate [cytosol] + Sodium [cytosol]
   Genes: USA300HOU_RS10410

133. Ammonia transport  efflux  cytosol to extracellular (NH4ti)
   Ammonium [cytosol] → Ammonium [extracellular space]

134. Nickel transport via ABC system (NIabc), EC 3.6.3.24
   ATP [cytosol] + H2O [cytosol] + Nickel [extracellular space] → ADP [cytosol] + H+ [cytosol] + Nickel [cytosol] + Phosphate [cytosol]
   Genes: (USA300HOU_RS13355 and USA300HOU_RS13360 and USA300HOU_RS13365 and USA300HOU_RS13370 and USA300HOU_RS13375) or (USA300HOU_RS07030 and USA300HOU_RS07025 and USA300HOU_RS07020 and USA300HOU_RS07015 and USA300HOU_RS01220)

135. Nitrate transport in via proton symport (NO3t2)
   H+ [extracellular space] + Nitrate [extracellular space] ⇌ H+ [cytosol] + Nitrate [cytosol]
   Genes: USA300HOU_RS12915

136. Incorporation of exogenous fatty acids via two-component fatty acid kinase (PAT2)
   0.422906 12methedecACP c [extracellular space] + 0.00667746 12-methyl-tridecanoyl-ACP [extracellular space] + 0.0898422 13-methyl-tetra-decanoyl-ACP [extracellular space] + 0.185451 14-methyl-hexa-decanoyl-ACP [extracellular space] + 0.017503 14-methyl-pentadecanoyl-ACP [extracellular space] + 0.0797248 15-methyl-hexa-decanoyl-ACP [extracellular space] + 0.057669 16-methyl-hexa-decanoyl-ACP [extracellular space] + 0.0107244 16-methyl-pentadecanoyl-ACP [extracellular space] + 0.0362202 17-methyl-hexa-decanoyl-ACP [extracellular space] + 0.0129502 Hexadecanoyl-acp [extracellular space] + 0.00202347 Myristoyl-ACP (n-C14:0ACP) [extracellular space] + 0.0447187 Octodecanoyl-ACP [extracellular space] + 0.114 Phosphate [cytosol] + 0.0335896 Veganoyl-ACP [extracellular space] → 0.114 Acyl carrier protein [cytosol] + Average acetyl-PO4- molecule [cytosol]
   Genes: (USA300HOU_RS04050 and USA300HOU_RS06160) or (USA300HOU_RS07285 and USA300HOU_RS06160)

137. O2 transport  diffusion (O2t)
   O2 [extracellular space] → O2 [cytosol]

138. L phenylalanine reversible transport via proton symport (PHEt2r)
   H+ [extracellular space] + L-Phenylalanine [extracellular space] ⇌ H+ [cytosol] + L-Phenylalanine [cytosol]
   Genes: USA300HOU_RS13205

139. Phosphate transport via ABC system (PIabc), EC 3.6.3.27
   ATP [cytosol] + H2O [cytosol] + Phosphate [extracellular space] → ADP [cytosol] + H+ [cytosol] + 2 Phosphate [cytosol]
   Genes: USA300HOU_RS07070 and USA300HOU_RS07065 and USA300HOU_RS07060 and USA300HOU_RS07055

140. Guanosine transport in via proton symport (GSNt2)
   Guanosine [extracellular space] + H+ [extracellular space] → Guanosine [cytosol] + H+ [cytosol]

141. Phosphate reversible transport via symport (PIt2r)
   H+ [cytosol] + Phosphate [cytosol] → H+ [extracellular space] + Phosphate [extracellular space]
   Genes: USA300HOU_RS03590

142. Transport of (R)-Pantothenate (PNTOte)
   (R)-Pantothenate [extracellular space] → (R)-Pantothenate [cytosol]

143. Riboflavin transport in via proton symport (RIBFLVt2)
   H+ [extracellular space] + Riboflavin [extracellular space] ⇌ H+ [cytosol] + Riboflavin [cytosol]
   Genes: USA300HOU_RS07610 and USA300HOU_RS12035 and USA300HOU_RS12030 and USA300HOU_RS12025

144. Diphosphate transporter, (PPItex)
   H+ [cytosol] + Diphosphate [cytosol] → H+ [extracellular space] + Diphosphate [extracellular space]
   Genes: USA300HOU_RS03590

145. D ribose transport out via ABC system (RIBabc1)
   ATP [cytosol] + H2O [cytosol] + D-Ribose [cytosol] → ADP [cytosol] + H+ [cytosol] + Phosphate [cytosol] + D-Ribose [extracellular space]
   Genes: USA300HOU_RS01410 or USA300HOU_RS01405

146. Tripeptide transport (SERGLUGLNtr)
   ATP [cytosol] + H2O [cytosol] + Serine-glutamine-glycine tripeptide [extracellular space] → ADP [cytosol] + H+ [cytosol] + Phosphate [cytosol] + Serine-glutamine-glycine tripeptide [cytosol]
   Genes: USA300HOU_RS03930 or (USA300HOU_RS04890 and USA300HOU_RS04895 and USA300HOU_RS04900 and USA300HOU_RS04905 and USA300HOU_RS04910)

147. Tripeptide Opp3 transport (PROHISGLUtr)
   ATP [cytosol] + H2O [cytosol] + Proline-histidine-glutamine tripeptide [extracellular space] → ADP [cytosol] + H+ [cytosol] + Phosphate [cytosol] + Proline-histidine-glutamine tripeptide [cytosol]
   Genes: USA300HOU_RS04890 and USA300HOU_RS04895 and USA300HOU_RS04900 and USA300HOU_RS04905 and USA300HOU_RS04910

148. L-proline transport via ABC system (PROabc)
   ATP [cytosol] + H2O [cytosol] + L-Proline [extracellular space] → ADP [cytosol] + H+ [cytosol] + Phosphate [cytosol] + L-Proline [cytosol]
   Genes: USA300HOU_RS03905 and USA300HOU_RS03900

149. L proline reversible transport via proton symport (PROt2r)
   H+ [extracellular space] + L-Proline [extracellular space] → H+ [cytosol] + L-Proline [cytosol]
   Genes: USA300HOU_RS03005

150. Na+/Proline-L symporter (PROt4)
   Sodium [extracellular space] + L-Proline [extracellular space] → Sodium [cytosol] + L-Proline [cytosol]
   Genes: USA300HOU_RS10330

151. Salicin transport via PEP:Pyr PTS (SALCpts)
   Phosphoenolpyruvate [cytosol] + Salicin [extracellular space] → Pyruvate [cytosol] + Salicin 6-phosphate [cytosol]
   Genes: USA300HOU_RS05395 and USA300HOU_RS05400

152. L serine reversible transport via proton symport (SERt2r)
   H+ [extracellular space] + L-Serine [extracellular space] ⇌ H+ [cytosol] + L-Serine [cytosol]
   Genes: USA300HOU_RS08990

153. Putrescine transport via ABC system (PTRCabc), EC 3.6.3.31
   ATP [cytosol] + H2O [cytosol] + Putrescine [extracellular space] → ADP [cytosol] + H+ [cytosol] + Phosphate [cytosol] + Putrescine [cytosol]
   Genes: USA300HOU_RS05485 and USA300HOU_RS05500 and USA300HOU_RS05490 and USA300HOU_RS05495

154. Thiamine transport via ABC system (THMabc)
   ATP [cytosol] + H2O [cytosol] + Thiamin [extracellular space] → ADP [cytosol] + H+ [cytosol] + Phosphate [cytosol] + Thiamin [cytosol]
   Genes: (USA300HOU_RS05355 or USA300HOU_RS14565) and (USA300HOU_RS14570 or USA300HOU_RS05360) and USA300HOU_RS05365

155. L threonine reversible transport via proton symport (THRt2r)
   H+ [extracellular space] + L-Threonine [extracellular space] → H+ [cytosol] + L-Threonine [cytosol]
   Genes: USA300HOU_RS08990

156. Thymine reversible transport via facilated diffusion (THYMt)
   Thymine [extracellular space] ⇌ Thymine [cytosol]

157. Siderophore Mediated Iron Acquisition: Staphyloferrin A transport via ABC (SMIA1abc)
   ATP [cytosol] + H2O [cytosol] + Iron bound extracellular staphyloferrin B [extracellular space] → ADP [cytosol] + Fe2+ [cytosol] + H+ [cytosol] + Phosphate [cytosol] + Staphyloferrin B [cytosol]
   Genes: USA300HOU_RS00600 and USA300HOU_RS00595 and USA300HOU_RS00590 and USA300HOU_RS03500

158. STFRNBt
   Staphyloferrin B [cytosol] → Staphyloferrin B [extracellular space]
   Genes: USA300HOU_RS00645 and USA300HOU_RS00620

159. Siderophore Mediated Iron Acquisition: Staphyloferrin B transport via ABC (SMIA2abc)
   ATP [cytosol] + H2O [cytosol] + Iron bound extracellular staphyloferrin A [extracellular space] → ADP [cytosol] + Fe2+ [cytosol] + H+ [cytosol] + Phosphate [cytosol] + Staphyloferrin A [cytosol]
   Genes: USA300HOU_RS11785 and USA300HOU_RS11780 and fecD and USA300HOU_RS03500

160. Siderophore Mediated Iron Acquisition: Staphyloferrin A export (SMIA1Eabc)
   ATP [cytosol] + H2O [cytosol] + Staphyloferrin A [cytosol] → ADP [cytosol] + H+ [cytosol] + Phosphate [cytosol] + Staphyloferrin A [extracellular space]
   Genes: USA300HOU_RS00600 and USA300HOU_RS00595 and USA300HOU_RS00590 and USA300HOU_RS03500

161. STFRNAt
   Staphyloferrin A [cytosol] → Staphyloferrin A [extracellular space]
   Genes: USA300HOU_RS11795 and USA300HOU_RS11805

162. Uracil transport in via proton symport (URAt2)
   H+ [extracellular space] + Uracil [extracellular space] ⇌ H+ [cytosol] + Uracil [cytosol]
   Genes: USA300HOU_RS06025

163. Urea transport via facilitate diffusion (UREAt)
   Urea [extracellular space] ⇌ Urea [cytosol]
   Genes: USA300HOU_RS12375

164. L tryptophan reversible transport via proton symport (TRPt2r)
   H+ [extracellular space] + L-Tryptophan [extracellular space] ⇌ H+ [cytosol] + L-Tryptophan [cytosol]
   Genes: USA300HOU_RS13205

165. Sulfate transport in via proton symport (SO4t2)
   H+ [extracellular space] + Sulfate [extracellular space] → H+ [cytosol] + Sulfate [cytosol]

166. Thiosulfate permease (TSULP)
   H+ [extracellular space] + Thiosulfate [extracellular space] → H+ [cytosol] + Thiosulfate [cytosol]
   Genes: USA300HOU_RS11010

167. Tetracyline/H+ Antiport (TTRCYCtm)
   H+ [extracellular space] + Tetracycline [cytosol] → H+ [cytosol] + Tetracycline [extracellular space]
   Genes: USA300HOU_RS03755

168. L valine reversible transport via proton symport (VALt2r)
   H+ [extracellular space] + L-Valine [extracellular space] ⇌ H+ [cytosol] + L-Valine [cytosol]
   Genes: USA300HOU_RS00980 or USA300HOU_RS14110

169. L tyrosine reversible transport via proton symport (TYRt2r)
   H+ [extracellular space] + L-Tyrosine [extracellular space] ⇌ H+ [cytosol] + L-Tyrosine [cytosol]
   Genes: USA300HOU_RS13205

170. Xanthine transport in via proton symport (XANt2)
   H+ [extracellular space] + Xanthine [extracellular space] ⇌ H+ [cytosol] + Xanthine [cytosol]
   Genes: USA300HOU_RS02060

171. Xenosiderophore Transport via ABC (XNSPabc)
   ATP [cytosol] + H2O [cytosol] + Xenosiderophore [extracellular space] → ADP [cytosol] + Fe2+ [cytosol] + H+ [cytosol] + Phosphate [cytosol] + Xenosiderophore [cytosol]
   Genes: USA300HOU_RS10890 and USA300HOU_RS12365 and USA300HOU_RS03500 and USA300HOU_RS03505 and USA300HOU_RS03510

172. Spermidine transport via ABC system (SPMDabc), EC 3.6.3.31
   ATP [cytosol] + H2O [cytosol] + Spermidine [extracellular space] → ADP [cytosol] + H+ [cytosol] + Phosphate [cytosol] + Spermidine [cytosol]
   Genes: USA300HOU_RS05500 and USA300HOU_RS05495 and USA300HOU_RS05490 and USA300HOU_RS05485

173. Zinc transport via ABC system (ZNabc), EC 3.6.3.5
   ATP [cytosol] + H2O [cytosol] + Zinc [extracellular space] → ADP [cytosol] + H+ [cytosol] + Phosphate [cytosol] + Zinc [cytosol]
   Genes: (USA300HOU_RS13005 and USA300HOU_RS08305 and USA300HOU_RS08300) or (USA300HOU_RS13355 and USA300HOU_RS13360 and USA300HOU_RS13365 and USA300HOU_RS13370 and USA300HOU_RS13375)

174. SPRMabc
   ATP [cytosol] + H2O [cytosol] + Spermine [extracellular space] → ADP [cytosol] + H+ [cytosol] + Phosphate [cytosol] + Spermine [cytosol]
   Genes: USA300HOU_RS05500 and USA300HOU_RS05495 and USA300HOU_RS05490 and USA300HOU_RS05485

175. Na+/succinate symporter (HMR_9610)
   Sodium [extracellular space] + Succinate [extracellular space] → Sodium [cytosol] + Succinate [cytosol]
   Genes: USA300HOU_RS10410

176. Thymidine transport in via proton symport (THMDt2)
   H+ [extracellular space] + Thymidine [extracellular space] → H+ [cytosol] + Thymidine [cytosol]
   Genes: USA300HOU_RS02740

177. Thymidine transport in via sodium symport (THMDt4)
   Sodium [extracellular space] + Thymidine [extracellular space] → Sodium [cytosol] + Thymidine [cytosol]
   Genes: USA300HOU_RS01665 or USA300HOU_RS03485 or USA300HOU_RS02740

178. L-cysteine transport via ABC system (CYSabc), EC 3.6.3.21
   ATP [cytosol] + L-Cysteine [extracellular space] + H2O [cytosol] → ADP [cytosol] + L-Cysteine [cytosol] + H+ [cytosol] + Phosphate [cytosol]
   Genes: USA300HOU_RS13050 and USA300HOU_RS13040 and USA300HOU_RS13045

179. L-cysteine transport via diffusion (extracellular to cytosol) (CYStec)
   L-Cysteine [cytosol] → L-Cysteine [extracellular space]

180. L cysteine reversible transport via proton symport (CYSt2r)
   L-Cysteine [extracellular space] + H+ [extracellular space] → L-Cysteine [cytosol] + H+ [cytosol]
   Genes: USA300HOU_RS02030

181. Cobalt (Co+2) transport via diffusion (extracellular to cytoplasm) (COBALTt5)
   Co2+ [cytosol] ⇌ Co2+ [extracellular space]
   Genes: USA300HOU_RS12865 or USA300HOU_RS12695

182. Cobalt transport via ABC system (COabc)
   ATP [cytosol] + Co2+ [extracellular space] + H2O [cytosol] → ADP [cytosol] + Co2+ [cytosol] + H+ [cytosol] + Phosphate [cytosol]
   Genes: USA300HOU_RS13355 and USA300HOU_RS13360 and USA300HOU_RS13365 and USA300HOU_RS13370 and USA300HOU_RS13375

183. L-histidine transport via ABC system (HISabc), EC 3.6.3.21
   ATP [cytosol] + H2O [cytosol] + L-Histidine [extracellular space] → ADP [cytosol] + H+ [cytosol] + L-Histidine [cytosol] + Phosphate [cytosol]

184. HISt2r1
   H+ [extracellular space] + L-Histidine [cytosol] → H+ [cytosol] + L-Histidine [extracellular space]

185. Potassium ABC transporter (Kabc), EC 3.6.3.10, 3.6.3.12
   ATP [cytosol] + H2O [cytosol] + Potassium [extracellular space] → ADP [cytosol] + H+ [cytosol] + Potassium [cytosol] + Phosphate [cytosol]
   Genes: USA300HOU_RS11215 or USA300HOU_RS11205 or USA300HOU_RS11210

186. Ammonium transport out via K+ antiport (NH4t4)
   Potassium [cytosol] + Ammonium [extracellular space] → Potassium [extracellular space] + Ammonium [cytosol]
   Genes: USA300HOU_RS11000

187. Potassium reversible transport  via proton symport (Kt2r)
   H+ [extracellular space] + Potassium [extracellular space] → H+ [cytosol] + Potassium [cytosol]
   Genes: USA300HOU_RS05420 and (USA300HOU_RS10895 or USA300HOU_RS05070)

188. L lactate reversible transport via proton symport (L_LACt2r)
   H+ [extracellular space] + L-Lactate [extracellular space] ⇌ H+ [cytosol] + L-Lactate [cytosol]
   Genes: USA300HOU_RS12805 and USA300HOU_RS00575

189. Malate HNa lactate antiporter (MALt10)
   2 H+ [extracellular space] + L-Lactate [cytosol] + L-Malate [extracellular space] + Sodium [cytosol] → 2 H+ [cytosol] + L-Lactate [extracellular space] + L-Malate [cytosol] + Sodium [extracellular space]
   Genes: USA300HOU_RS12450

190. Magnesium transport in/out via permease (no H+) (MGt5)
   Magnesium [cytosol] ⇌ Magnesium [extracellular space]
   Genes: USA300HOU_RS05000 or (USA300HOU_RS12865 or USA300HOU_RS12695)

191. Magnesium transport via ABC system (MG2abc), EC 3.6.3.2
   ATP [cytosol] + H2O [cytosol] + Magnesium [extracellular space] → ADP [cytosol] + H+ [cytosol] + Magnesium [cytosol] + Phosphate [cytosol]
   Genes: USA300HOU_RS12865

192. L-methionine transport via ABC system (METabc)
   ATP [cytosol] + H2O [cytosol] + L-Methionine [extracellular space] → ADP [cytosol] + H+ [cytosol] + L-Methionine [cytosol] + Phosphate [cytosol]
   Genes: (USA300HOU_RS04415 or USA300HOU_RS02335) and (USA300HOU_RS04410 or USA300HOU_RS02330) and USA300HOU_RS02325

193. L methionine transport out via proton antiport (METt3)
   H+ [extracellular space] + L-Methionine [cytosol] → H+ [cytosol] + L-Methionine [extracellular space]

194. Nitrite transport in via proton symport, reversible (NO2t2r)
   H+ [extracellular space] + Nitrite [extracellular space] → H+ [cytosol] + Nitrite [cytosol]
   Genes: (USA300HOU_RS12990 or USA300HOU_RS01620) or USA300HOU_RS12915

195. Nitrate transport in via nitrite antiport (NO3t7)
   Nitrite [cytosol] + Nitrate [extracellular space] → Nitrite [extracellular space] + Nitrate [cytosol]
   Genes: USA300HOU_RS12915